Curated chemical-gene interactions, Comparative Toxicogenomics Database
Organism: Homo sapiens

Interactions in context:
- [the compound co-treated with JTE 907] results in decreased expression of ACTA2 protein (PMID 31991773)
- the compound inhibits the reaction [(3R)-((2,3-dihydro-5-methyl-3-((4-morpholinyl)methyl)pyrrolo-(1,2,3-de)-1,4-benzoxazin-6-yl)(1-naphthalenyl))methanone results in increased activity of CASP9 protein] (PMID 28495606)
- the compound binds to and results in decreased activity of CNR1 protein (PMID 32647869)
- the compound inhibits the reaction [3-(2-hydroxy-4-(1,1-dimethylheptyl)phenyl)-4-(3-hydroxypropyl)cyclohexanol binds to CNR2 protein] (PMID 27936172)
- the compound inhibits the reaction [Guanosine 5'-O-(3-Thiotriphosphate) binds to CNR2 protein] (PMID 27936172)
- the compound inhibits the reaction [Dronabinol results in increased expression of CYP19A1 protein] (PMID 32647869)
- the compound inhibits the reaction [Dronabinol results in increased expression of ESR1 mRNA] (PMID 32647869)
- the compound inhibits the reaction [Dronabinol inhibits the reaction [Plant Preparations results in increased activity of IDO1 protein]] (PMID 19167098)
- the compound inhibits the reaction [Plant Preparations results in increased activity of IDO1 protein] (PMID 19167098)
- the compound promotes the reaction [Cannabidiol inhibits the reaction [Plant Preparations results in increased activity of IDO1 protein]] (PMID 19167098)
- the compound inhibits the reaction [[JHW 015 co-treated with methanandamide] results in increased phosphorylation of MAPK1 protein] (PMID 17041005)

Effects on cell and tissue processes:
- the compound affects actin cytoskeleton organization, in Brain, Cell Line, Tumor (PMID 30753211)
- [the compound co-treated with arachidonyl-2-chloroethylamide] affects actin cytoskeleton organization, in Brain, Cell Line, Tumor (PMID 30753211)
- the compound inhibits the reaction [[[3-(2-hydroxy-4-(1,1-dimethylheptyl)phenyl)-4-(3-hydroxypropyl)cyclohexanol binds to CNR1 protein] which affects cAMP metabolic process] which results in decreased abundance of Cyclic AMP], in COS Cells, Intracellular Space (PMID 27936172)
- [the compound results in increased cellular response to amyloid-beta] which results in increased cell death, in Neurons, Cell Line, Tumor (PMID 31104297)
- the compound results in decreased cell migration, in Prostate, Cell Line, Tumor (PMID 31991773)
- the compound results in decreased cell motility, in Brain, Cell Line, Tumor (PMID 30753211)
- [arachidonyl-2-chloroethylamide co-treated with the compound] results in decreased cell motility, in Brain, Cell Line, Tumor (PMID 30753211)
- the compound promotes the reaction [APP protein modified form results in decreased cellular metabolic process], in Neurons, Cell Line, Tumor (PMID 28721267)
- the compound results in increased cellular response to amyloid-beta, in Neurons, Cell Line, Tumor (PMID 31104297)
- the compound inhibits the reaction [(1-pentyl-1H-indol-3-yl)(2,2,3,3-tetramethylcyclopropyl)methanone results in increased cysteine-type endopeptidase activity], in Placenta, Trophoblasts, Cell Line, Tumor (PMID 31730886)
- the compound inhibits the reaction [1-pentyl-3-(1-naphthoyl)indole results in increased cysteine-type endopeptidase activity], in Placenta, Trophoblasts, Cell Line, Tumor (PMID 31730886)
- the compound inhibits the reaction [Dronabinol results in increased cysteine-type endopeptidase activity], in Placenta, Trophoblasts, Cell Line, Tumor (PMID 31730886)
- the compound inhibits the reaction [anandamide inhibits the reaction [[[Medroxyprogesterone Acetate co-treated with Estradiol co-treated with 8-Bromo Cyclic Adenosine Monophosphate] results in increased decidualization] which results in increased expression of PTGS2 protein]], in Endometrium, Stromal Cells, Cell Line, Transformed (PMID 26945481)
- the compound inhibits the reaction [(1-pentyl-1H-indol-3-yl)(2,2,3,3-tetramethylcyclopropyl)methanone results in increased glutathione metabolic process], in Decidua, Fibroblasts, Cells, Cultured (PMID 30502353)
- the compound inhibits the reaction [[(1-pentyl-1H-indol-3-yl)(2,2,3,3-tetramethylcyclopropyl)methanone results in increased glutathione metabolic process] which results in increased abundance of Glutathione], in Decidua, Fibroblasts, Cells, Cultured (PMID 30502353)
- the compound inhibits the reaction [(4-methyl-1-naphthyl)-(1-pentylindol-3-yl)methanone results in increased glutathione metabolic process], in Decidua, Fibroblasts, Cells, Cultured (PMID 30502353)
- the compound inhibits the reaction [[(4-methyl-1-naphthyl)-(1-pentylindol-3-yl)methanone results in increased glutathione metabolic process] which results in increased abundance of Glutathione], in Decidua, Fibroblasts, Cells, Cultured (PMID 30502353)
- the compound inhibits the reaction [(3R)-((2,3-dihydro-5-methyl-3-((4-morpholinyl)methyl)pyrrolo-(1,2,3-de)-1,4-benzoxazin-6-yl)(1-naphthalenyl))methanone results in increased negative regulation of cell population proliferation], in Decidua, Fibroblasts, Cells, Cultured (PMID 30502353)
- the compound inhibits the reaction [(3R)-((2,3-dihydro-5-methyl-3-((4-morpholinyl)methyl)pyrrolo-(1,2,3-de)-1,4-benzoxazin-6-yl)(1-naphthalenyl))methanone results in increased negative regulation of cell population proliferation], in Endometrium, Stromal Cells, Cell Line (PMID 30502353)
- the compound inhibits the reaction [(3R)-((2,3-dihydro-5-methyl-3-((4-morpholinyl)methyl)pyrrolo-(1,2,3-de)-1,4-benzoxazin-6-yl)(1-naphthalenyl))methanone results in increased peptidase activator activity involved in apoptotic process], in Decidua, Fibroblasts, Cells, Cultured (PMID 30502353)
- the compound inhibits the reaction [(3R)-((2,3-dihydro-5-methyl-3-((4-morpholinyl)methyl)pyrrolo-(1,2,3-de)-1,4-benzoxazin-6-yl)(1-naphthalenyl))methanone results in increased peptidase activator activity involved in apoptotic process], in Endometrium, Stromal Cells, Cell Line (PMID 30502353)
- the compound inhibits the reaction [(4-methyl-1-naphthyl)-(1-pentylindol-3-yl)methanone results in increased positive regulation of ATP biosynthetic process], in Decidua, Fibroblasts, Cells, Cultured (PMID 30502353)
- the compound inhibits the reaction [(3R)-((2,3-dihydro-5-methyl-3-((4-morpholinyl)methyl)pyrrolo-(1,2,3-de)-1,4-benzoxazin-6-yl)(1-naphthalenyl))methanone results in increased positive regulation of mitochondrial depolarization], in Decidua, Fibroblasts, Cells, Cultured (PMID 30502353)
- the compound inhibits the reaction [(3R)-((2,3-dihydro-5-methyl-3-((4-morpholinyl)methyl)pyrrolo-(1,2,3-de)-1,4-benzoxazin-6-yl)(1-naphthalenyl))methanone results in increased positive regulation of mitochondrial depolarization], in Endometrium, Stromal Cells, Cell Line (PMID 30502353)
- the compound inhibits the reaction [anandamide inhibits the reaction [[[Medroxyprogesterone Acetate co-treated with Estradiol co-treated with 8-Bromo Cyclic Adenosine Monophosphate] results in increased prostaglandin secretion] which results in increased secretion of Dinoprostone]], in Endometrium, Stromal Cells, Cell Line, Transformed (PMID 26945481)
- the compound inhibits the reaction [anandamide inhibits the reaction [[[Medroxyprogesterone Acetate co-treated with Estradiol co-treated with Cyclic AMP] results in increased prostaglandin secretion] which results in increased secretion of Dinoprostone]], in Decidua, Fibroblasts, Cells, Cultured (PMID 26945481)
- the compound inhibits the reaction [(3R)-((2,3-dihydro-5-methyl-3-((4-morpholinyl)methyl)pyrrolo-(1,2,3-de)-1,4-benzoxazin-6-yl)(1-naphthalenyl))methanone affects regulation of mitochondrial membrane potential], in Placenta, Cell Line, Tumor (PMID 28495606)

Compound: AM 281 (MeSH C109925)
